Organism: Homo sapiens

Steps (the source gives no order; links and order are inferred where one step's product is used by another):

1. Activation of NIK
Reaction: MAP3K14 → Active NIK (MAP3K14)
Takes place in: cytosol
The catalytic activity of NF-kB-inducing kinase (NIK) is regulated by structural conformation rather than by phosphorylation events. Under normal conditions NIK may be present in an autoinhibited state in which its constitutively active kinase domain is shielded by the N-terminal inhibitory element and upon receptor induction NIK kinase domain adopts an active conformation, in agreement with its catalytic activity. This catalytically competent conformation is maintained by an N-terminal extension prior to the kinase domain rather than through a phosphorylation event (Liu et al. 2012). NIK, also known as MAP3K14 (MAPK kinase kinase 14), is a serine/threonine kinase in the MAP3K family (Malinin et al. 1997). In unstimulated cells NIK associates with a complex composed of TNF receptor-associated factor 2 (TRAF2), TRAF3 and cellular inhibitor of apoptosis 1 (cIAP1) and cIAP2. This molecular interaction with TRAF-cIAP complex appears to target NIK for ubiquitination and proteasomal degradation. In response to receptor stimulation, TRAF2 or TRAF3, or both are targeted for proteasomal degradation by cIAP-mediated ubiquitination, which triggers the release and stabilization of NIK (Razani et al. 2010).
References, PMID: 20501935, 9020361, 20501937, 22718757
Follows, from another pathway: Protesomal degradation of K48polyUb-TRAF3
Next: step 2

2. Active NIK phosphorylates IKKA dimer
Reaction: IKKA dimer + Active NIK (MAP3K14) + 4 ATP → 4 ADP + Active NIK:p-S176,180-IKKA dimer
Takes place in: cytosol
Catalysed by: Active NIK (MAP3K14), protein serine/threonine kinase activity (EC 2.7.11.-)
Accumulated NF-kB-inducing kinase (NIK) activates I kappa-B kinase alpha (IKKA) by directly phosphorylating the Ser176 and Ser180 with in the activation loop of IKKA. This phoshorylation is required for IKKA activity (Ling et al. 1998). Besides activating IKKA, NIK also serves as a docking molecule recruiting IKKA to p100 (Xiao et al. 2004).
Where:
  IKKA dimer = complex of 2 CHUK
  Active NIK:p-S176,180-IKKA dimer = complex of p-S176,S180-IKKA dimer, Active NIK (MAP3K14)
  p-S176,S180-IKKA dimer = complex of 2 p-S176,S180-CHUK
  p-S176,S180-CHUK: with O-phospho-L-serine at 176, O-phospho-L-serine at 180
References, PMID: 17047224, 15140882, 11520989, 9520446
Next: step 3

3. p100:RELB binds active NIK:p-IKKA dimer
Reaction: p100:RELB + Active NIK:p-S176,180-IKKA dimer → Active NIK:p-S176,180-IKKA dimer:p100:RELB
Takes place in: cytosol
NFKB2 (also known as p100) is a member of the NF-kB family of transcription factors. It is synthesised as large precursor with an N-terminal RHD (Rel homology domain) and a C-terminal series of ankyrin repeats that masks the nuclear localization signal of NFKB2/p100 localising it to the cytosol. In resting cells, p100 is associated with RELB (Transcription factor RelB) in the cytosol. Upon cell stimulation, the IkB-like C terminus of p100 is proteolyzed, resulting in RELB-p52 dimers that translocate to the nucleus (Senftleben et al. 2001, Hayden & Ghosh 2004). IKKA (I kappa-B kinase alpha) does not associate directly with p100 but in the presence of NIK (NF-kB-inducing kinase), IKKA stably binds to p100. Serine residues 866 and 870 of p100 are essential for the recruitment of IKKA to p100 by NIK. This interaction is required for p100 phosphorylation and subsequent processing by IKKA (Xiao et al. 2001, 2004).
Where:
  p100:RELB = complex of NFKB2(1-900), RELB
  Active NIK:p-S176,180-IKKA dimer:p100:RELB = complex of p100:RELB, Active NIK:p-S176,180-IKKA dimer
References, PMID: 15140882, 11239468, 11520989, 15371334
Next: step 4

4. Active NIK:p-S176,180-IKKA dimer phosphorylates p100:RELB
Reaction: Active NIK:p-S176,180-IKKA dimer:p100:RELB + 7 ATP → Active NIK:p-S176,180-IKKA dimer:p-7S-p100:RELB + 7 ADP
Takes place in: cytosol
Catalysed by: Active NIK:p-S176,180-IKKA dimer:p100:RELB, protein serine/threonine kinase activity (active unit: p-S176,S180-IKKA dimer) (EC 2.7.11.-)
After being recruited into the NIK (NFkB-inducing kinase) complex, activated IKKA (I kappaB kinase alpha) phosphorylates serine residues 99, 108, 115, 123, 866, 870 and 872 located in both N- and C-terminal regions of NFKB2/p100. The phosphorylation of these specific serines is the prerequisite for ubiquitination and subsequent processing of p100. The C-terminal serine residues create a binding site for beta-TRCP (beta-transducinrepeat-containing protein), a ubiquitin E3 ligase (Xiao et al. 2001 & 2004, Liang et al. 2006).
Where:
  Active NIK:p-S176,180-IKKA dimer:p-7S-p100:RELB = complex of Active NIK:p-S176,180-IKKA dimer, p-7S-p100:RELB
  p-7S-p100:RELB = complex of RELB, p-7S-NFKB2
  p-7S-NFKB2: with O-phospho-L-serine at 99, O-phospho-L-serine at 108, O-phospho-L-serine at 115, O-phospho-L-serine at 123, O-phospho-L-serine at 866, O-phospho-L-serine at 870, O-phospho-L-serine at 872
References, PMID: 15140882, 16303288, 11239468
Next: step 5

5. SCF-beta-TRCP binds p-7S-p100 in active NIK:p-S176,180-IKKA dimer:p-7S-p100:RELB
Reaction: SCF-beta-TRCP + Active NIK:p-S176,180-IKKA dimer:p-7S-p100:RELB → Active NIK:p-176,S180-IKKA dimer:p-7S-p100:SCF-beta-TRCP
Takes place in: cytosol
Phosphorylated C-terminal serines 866, 870 and 872 in NFKB2 creates binding site for beta-TRCP (beta-transducin repeat-containing protein), the receptor subunit of a SCF-type of E3 ubiquitin ligase, SCF beta-TRCP (Liang et al. 2006). The SKP1-CUL1-F-box (SCF) ubiquitin E3 ligase superfamily is the largest family of cullin-RING ligases, with interchangeable F-box proteins orchestrating the trafficking proteins for ubiquitination and degradation (Weathington & Mallampalli 2013). Beta-TRCP is an F-box protein that contains two domains, an F-box motif that binds SKP1 and allows assembly into SKP1-CUL1 complexes and a second protein-protein interaction domain that interacts with phosphorylated serines in NFKB2 (Bai et al. 1996, Skowyra et al. 1997, Patton et al. 1998).
Where:
  SCF-beta-TRCP = complex of beta-TrCP, Skp1, Cul1
  beta-TrCP = any of BTRC, FBXW11
  Active NIK:p-176,S180-IKKA dimer:p-7S-p100:SCF-beta-TRCP = complex of SCF-beta-TRCP, Active NIK:p-S176,180-IKKA dimer:p-7S-p100:RELB
References, PMID: 8706131, 15340381, 9346238, 16303288, 9499404, 23680451
Next: step 6

6. SCF-beta-TRCP ubiquitinates p-7S-p100:RELB in active NIK:p-176,S180-IKKA dimer:p-7S-p100:SCF-beta-TRCP
Reaction: UBA3 + G76-NEDD8-C111-AcM-UBE2M + Active NIK:p-176,S180-IKKA dimer:p-7S-p100:SCF-beta-TRCP + 4 K48-Ub → SCF-beta-TRCP + UBA3 + G76-NEDD8-C111-AcM-UBE2M + K48-polyUb-p-7S-p100:RELB + Active NIK:p-S176,180-IKKA dimer
Takes place in: cytosol
Catalysed by: Active NIK:p-176,S180-IKKA dimer:p-7S-p100:SCF-beta-TRCP, ubiquitin-protein transferase activity (active unit: SCF-beta-TRCP) (EC 6.3.2.19)
Ubiquitination of p100 is very specific. Lysine residue K855 has been identified as the anchoring site for ubiquitin and required for signaling mediated processing of p100 to p52. In the presence of SCF-beta-TRCP E3 ligase the ubiquitin (Ub) conjugated to E2 (E2-Ub thioester) is attached to p100 at K855 (Amir et al. 2004). Several rounds of ubiquitin conjugation can produce long chains of ubiquitin moieties (polyubiquitylation), the first of which is covalently bound to p100. At this point the polyubiquitylated p100 is committed to association with, and unfolding and processing by, the 26S proteasome (Pickart & Cohen 2004).
Efficient ubiquitination of phosphorylated p100 by SCF-beta-TRCP E3 ligase also requires the presence of the components of the NEDD8 pathway: UBA3 (NEDD8-activating enzyme E1 catalytic subunit), UBC12 (NEDD8-conjugating enzyme Ubc12 (E2)), NEDD8 (Neural precursor cell expressed developmentally down-regulated protein 8). NEDD8 binds and promotes a conformational change in CUL1 that may result in efficient formation of an E2-E3 complex, thus stimulating SCF complexes activity (Kawakami et al. 2001, Morimoto et al. 2000, Read et al. 2000).
Where:
  G76-NEDD8-C111-AcM-UBE2M: with S-(glycyl)-L-cysteine (Cys-Gly) at 111, N-acetyl-L-methionine at 1
  K48-Ub = any of Ub-48-RPS27A, Ub-48-UBA52, Ub-48-UBB, Ub-124-UBB(77-152), Ub-200-UBB(153-228), Ub-48-UBC, Ub-124-UBC(77-152), Ub-200-UBC(153-228), Ub-276-UBC(229-304), Ub-352-UBC(305-380), Ub-428-UBC(381-456), Ub-504-UBC(457-532), Ub-580-UBC(533-608), Ub-656-UBC(609-684)
  Ub-48-RPS27A: with ubiquitinylated lysine at 48
  Ub-48-UBA52: with ubiquitinylated lysine at 48
  Ub-48-UBB: with ubiquitinylated lysine at 48
  Ub-124-UBB(77-152): with ubiquitinylated lysine at 124
  Ub-200-UBB(153-228): with ubiquitinylated lysine at 200
  Ub-48-UBC: with ubiquitinylated lysine at 48
  Ub-124-UBC(77-152): with ubiquitinylated lysine at 124
  Ub-200-UBC(153-228): with ubiquitinylated lysine at 200
  Ub-276-UBC(229-304): with ubiquitinylated lysine at 276
  Ub-352-UBC(305-380): with ubiquitinylated lysine at 352
  Ub-428-UBC(381-456): with ubiquitinylated lysine at 428
  Ub-504-UBC(457-532): with ubiquitinylated lysine at 504
  Ub-580-UBC(533-608): with ubiquitinylated lysine at 580
  Ub-656-UBC(609-684): with ubiquitinylated lysine at 656
  K48-polyUb-p-7S-p100:RELB = complex of RELB, K48-polyUb-p-7S-NFKB2
  K48-polyUb-p-7S-NFKB2: with O-phospho-L-serine at 99, O-phospho-L-serine at 108, O-phospho-L-serine at 115, O-phospho-L-serine at 123, O-phospho-L-serine at 866, O-phospho-L-serine at 870, O-phospho-L-serine at 872, ubiquitinylated lysine at 855
References, PMID: 14990998, 11483504, 14676825, 10772955, 10713156
Next: step 7, step 3, step 5
Leads on, in another pathway, to: 26S proteasome processes K48PolyUb-K21,22-p-S32,36-IkBA:NF-kB complex to form NF-kB complex

7. 26S proteasome processes p-7S-p100:RELB to form p52:RELB
Reaction: K48-polyUb-p-7S-p100:RELB → p52:RELB + 4 ubiquitin
Takes place in: cytosol
Catalysed by: 26S proteasome, endopeptidase activity
Once polyubiquitinated, the precursor p100 undergoes 26S proteasome mediated processing to form the mature p52 NF-kB subuunit. Different from complete degradation of other IkB proteins, the proteasome-mediated degradation of p100 only leads to loss of their C-terminal ankyrin repeat regions, leaving intact N-termini, p52 respectively (Amir et al. 2004).
Where:
  p52:RELB = complex of RELB, NFkB2 p52
  ubiquitin = any of RPS27A(1-76), UBA52(1-76), UBB(1-76), UBB(77-152), UBB(153-228), UBC(1-76), UBC(77-152), UBC(153-228), UBC(229-304), UBC(305-380), UBC(381-456), UBC(457-532), UBC(533-608), UBC(609-684)
  26S proteasome = complex of 20S CP, 19S regulatory particle
  20S CP = complex of 2 20S CP inner ring, 2 20S CP outer ring
  20S CP inner ring = complex of PSMB3, PSMB7, PSMB5, PSMB6, PSMB4, PSMB2, PSMB1
  20S CP outer ring = complex of PSMA6, PSMA3, PSMA7, PSMA1, PSMA5, PSMA2, PSMA4
  19S regulatory particle = complex of 19S RP lid, 19S RP base
  19S RP lid = complex of PSMD8, LP2
  LP2 = complex of 19S RP Lid Module 1, 19S RP LP3
  19S RP Lid Module 1 = complex of PSMD11, RPN8:RPN5:RPN9:RPN11
  RPN8:RPN5:RPN9:RPN11 = complex of PSMD14, PSMD7, PSMD12, PSMD13
  19S RP LP3 = complex of PSMD6, PSMD3, SEM1
  19S RP base = complex of ADRM1, PSMD1, RPT5:RPT4, PSMC2:PSMC1:PSMD2, RPT3:RPT6
  RPT5:RPT4 = complex of PSMC6, PSMC3
  PSMC2:PSMC1:PSMD2 = complex of RPT1:RPT2, PSMD2
  RPT1:RPT2 = complex of PSMC1, PSMC2
  RPT3:RPT6 = complex of PSMC5, PSMC4
References, PMID: 14676825
Next: step 8

8. p52:RELB translocates from cytosol to nucleus
Reaction: p52:RELB [cytosol] → p52:RELB [nucleoplasm]
Following 26S-proteasomal processing, NFKB2 p52:RELB dimer is translocated from cytosol into the nucleus where it stimulates expression of target genes (Lin & Karin 2003). Dectin-1 induced RELB-p52 triggers the transcription of chemokines C-C motif chemokine 17 (CCL17) and CCL22 and repression of interleukin 12B (IL12B) transcription (Gringhuis et al. 2009).
References, PMID: 8921937, 19122653, 12654254
Next: step 9

9. CCL17 and CCL22 genes are transcribed
Reaction: CCL17,CCL22 genes [nucleoplasm] → CCL17,CCL22 mRNA [cytosol]
Positive regulators: p52:RELB [nucleoplasm]
Negative regulators: p-276S-p65:RELB [nucleoplasm]
RELB-p52 NF-kB complex binds to DNA and mediate the expression of chemokines (CCL17) and CCL22 after CLEC7A (dectin-1) triggering.
Where:
  CCL17,CCL22 genes = any of CCL17 gene, CCL22 gene
  CCL17,CCL22 mRNA = any of CCL17 mRNA, CCL22 mRNA
  p-276S-p65:RELB = complex of RELB, p-S276-RELA
  p-S276-RELA: with O-phospho-L-serine at 276
References, PMID: 19122653

Genes (49): ADRM1, BTRC, CCL17, CCL22, CHUK, CUL1, FBXW11, MAP3K14, NFKB2, PSMA1, PSMA2, PSMA3, PSMA4, PSMA5, PSMA6, PSMA7, PSMB1, PSMB2, PSMB3, PSMB4, PSMB5, PSMB6, PSMB7, PSMC1, PSMC2, PSMC3, PSMC4, PSMC5, PSMC6, PSMD1, PSMD11, PSMD12, PSMD13, PSMD14, PSMD2, PSMD3, PSMD6, PSMD7, PSMD8, RELA, RELB, RPS27A, SEM1, SKP1, UBA3, UBA52, UBB, UBC, UBE2M

Pathway: Dectin-1 mediated noncanonical NF-kB signaling
Reactome R-HSA-5607761

Parent pathway: CLEC7A (Dectin-1) signaling

In addition to the activation of canonical NF-kB subunits, activation of SYK pathway by Dectin-1 leads to the induction of the non-canonical NF-kB pathway, which mediates the nuclear translocation of RELB-p52 dimers through the successive activation of NF-kB-inducing kinase (NIK) and IkB kinase-alpha (IKKa) (Geijtenbeek & Gringhuis 2009, Gringhuis et al. 2009). Noncanonical activity tends to build more slowly and remain sustained several hours longer than does the activation of canonical NF-kB. The noncanonical NF-kB pathway is characterized by the post-translational processing of NFKB2 (Nuclear factor NF-kappa-B) p100 subunit to the mature p52 subunit. This subsequently leads to nuclear translocation of p52:RELB (Transcription factor RelB) complexes to induce cytokine expression of some genes (C-C motif chemokine 17 (CCL17) and CCL22) and transcriptional repression of others (IL12B) (Gringhuis et al. 2009, Geijtenbeek & Gringhuis 2009, Plato et al. 2013).
References, PMID: 19302050, 19521399, 19122653, 23570314